ATP5IF1 (Homo sapiens): relations recorded in PhosphoSitePlus

ATP5IF1 has its phosphorylation controlled by PRKACA [PMID 20833797, 21712546, 22617229, 22673903, 23186163, 23312004 and 7 more].